Pathway: GMP biosynthesis via salvage pathway
Organism: Staphylococcus epidermidis (strain ATCC 12228 / FDA PCI 1200)

Class: Purine metabolism

Sub-pathway: GMP from guanine
Step 1 of 1: Hypoxanthine-guanine phosphoribosyltransferase, gene hpt (SE_2273), UniProt Q8CQV4, EC 2.4.2.8
  hypoxanthine + 5-phospho-alpha-D-ribose 1-diphosphate => IMP + diphosphate [RHEA:17973]
  guanine + 5-phospho-alpha-D-ribose 1-diphosphate => GMP + diphosphate [RHEA:25424]
  Cofactors: Mg(2+)
  Location: Cytoplasm
  Evidence for the pathway: by similarity
